cupric chloride
Oreochromis aureus x Oreochromis niloticus, Comparative Toxicogenomics Database, MeSH C029892

Cupric chloride results in increased expression of protein:
- APOA4, APP, ATP1A3A, ATP5F1A, ATP5F1AZ, CADPS, CAT, COX2, CYP1A, CYP21A1, DPYSL3, ERCC1, GAPDH, HSPA5, MMUT, NUDT16L1, TNPO3, TPI1B, VIT-6, VPS26A, YWHABA (PMID 22699969)

Cupric chloride results in decreased expression of protein:
- ADIPOQ, CASP3, CCDC57, CDK1, FMR1, GUCY1B1, HGD, IGFBP5, IGH, MYH8, PRVB, PSMA6A, STK3, TPM4, VIM, XDH (PMID 22699969)

Cupric chloride results in increased expression of mRNA:
- CYP1A, HSP70, ND1 (PMID 22699969)

Cupric chloride results in decreased expression of mRNA:
- MB (PMID 22699969)

Interactions in context:
- ALH-10 protein binds to cupric chloride (PMID 22699969)
- ANXA2.S protein binds to cupric chloride (PMID 22699969)
- APOA4 protein binds to cupric chloride (PMID 22699969)
- APP protein binds to cupric chloride (PMID 22699969)
- CAT protein binds to cupric chloride (PMID 22699969)
- COL1A1A protein binds to cupric chloride (PMID 22699969)
- CTNNA1 protein binds to cupric chloride (PMID 22699969)
- FKBP10 protein binds to cupric chloride (PMID 22699969)
- GPX8 protein binds to cupric chloride (PMID 22699969)
- HDAC3 protein binds to cupric chloride (PMID 22699969)
- HIF1AB protein binds to cupric chloride (PMID 22699969)
- HSD3B1 protein binds to cupric chloride (PMID 22699969)
- IGF1 protein binds to cupric chloride (PMID 22699969)
- IGFBP5 protein binds to cupric chloride (PMID 22699969)
- IL1A protein binds to cupric chloride (PMID 22699969)
- JOSD2 protein binds to cupric chloride (PMID 22699969)
- KAP-1 protein binds to cupric chloride (PMID 22699969)
- MRPS27 protein binds to cupric chloride (PMID 22699969)
- MYH8 protein binds to cupric chloride (PMID 22699969)
- PAICS protein binds to cupric chloride (PMID 22699969)
- PRLR.S protein binds to cupric chloride (PMID 22699969)
- PSMB3 protein binds to cupric chloride (PMID 22699969)
- RDH1 protein binds to cupric chloride (PMID 22699969)
- SFSWAP protein binds to cupric chloride (PMID 22699969)
- STAT1B protein binds to cupric chloride (PMID 22699969)
- STK38L protein binds to cupric chloride (PMID 22699969)
- STRN-MLCK protein binds to cupric chloride (PMID 22699969)
- TTN.2 protein binds to cupric chloride (PMID 22699969)
